Organism: Homo sapiens
Source: Surfaceome, functional category of intercellular communication
Parent category: receptor

Members (10):
1. IFNAR1, IFNAR2, IFNGR1, IFNGR2, IFNLR1, IL10RA, IL10RB, IL20RA, IL20RB, IL22RA1

Category: type2